Type: protein
Organism: Homo sapiens

Curated causal relations that act on it:
TSPAN33 (Tetraspanin-33) up-regulates the activity of [this protein] by binding.
  Evidence (PMID 30463011; Rattus norvegicus): Using cell biological and biochemical methods, we now show that [this protein] is docked to junctions by its transmembrane partner Tspan33, whose cytoplasmic C terminus binds to the WW domain of PLEKHA7 in the presence of PDZD11.

ELAVL1 (ELAV-like protein 1) up-regulates the quantity of [this protein] by post transcriptional regulation.
  Evidence (PMID 19221430; Homo sapiens): Neuronal ELAV (nELAV) proteins are RNA-binding proteins which play a physiological role in controlling gene expression in memory formation, and their alteration may contribute to cognitive impairment associated with neurodegenerative pathologies such as Alzheimer's disease (AD). The experiments show for the first time that ADAM10mRNA represents a nELAV target and that these RNA-binding proteins can play a role in the post-transcriptional regulation of [this protein] expression. nELAV proteins specifically bind the [this protein] mRNA and this binding is disrupted following Aβ exposure

ELAVL2 (ELAV-like protein 2) up-regulates the quantity of [this protein] by post transcriptional regulation.
  Evidence (PMID 19221430; Homo sapiens): Neuronal ELAV (nELAV) proteins are RNA-binding proteins which play a physiological role in controlling gene expression in memory formation, and their alteration may contribute to cognitive impairment associated with neurodegenerative pathologies such as Alzheimer's disease (AD). The experiments show for the first time that ADAM10mRNA represents a nELAV target and that these RNA-binding proteins can play a role in the post-transcriptional regulation of [this protein] expression. nELAV proteins specifically bind the [this protein] mRNA and this binding is disrupted following Aβ exposure

ELAVL3 (ELAV-like protein 3) up-regulates the quantity of [this protein] by post transcriptional regulation.
  Evidence (PMID 19221430; Homo sapiens): Neuronal ELAV (nELAV) proteins are RNA-binding proteins which play a physiological role in controlling gene expression in memory formation, and their alteration may contribute to cognitive impairment associated with neurodegenerative pathologies such as Alzheimer's disease (AD). The experiments show for the first time that ADAM10mRNA represents a nELAV target and that these RNA-binding proteins can play a role in the post-transcriptional regulation of [this protein] expression. nELAV proteins specifically bind the [this protein] mRNA and this binding is disrupted following Aβ exposure

ELAVL4 (ELAV-like protein 4) up-regulates the quantity of [this protein] by post transcriptional regulation.
  Evidence (PMID 19221430; Homo sapiens): Neuronal ELAV (nELAV) proteins are RNA-binding proteins which play a physiological role in controlling gene expression in memory formation, and their alteration may contribute to cognitive impairment associated with neurodegenerative pathologies such as Alzheimer's disease (AD). The experiments show for the first time that ADAM10mRNA represents a nELAV target and that these RNA-binding proteins can play a role in the post-transcriptional regulation of [this protein] expression. nELAV proteins specifically bind the [this protein] mRNA and this binding is disrupted following Aβ exposure

SP1 (Transcription factor Sp1) increases the expression of [this protein] by transcriptional regulation (indirect).
  Evidence (PMID 21854868; Homo sapiens, MCF-7 cell): Doxorubixin-evoked β-TrCP up-regulation promoted Sp1 degradation, which subsequently suppressed [this protein] expression in MCF-7 and MCF-7/Dox cells.

USF1 (Upstream stimulatory factor 1) increases the expression of [this protein] by transcriptional regulation.
  Evidence (PMID 28624438; Homo sapiens): The promoter region of [this protein] contains several transcription factor binding sites that can stimulate its transcription. These include binding sites for transcription factors SP1 and USF, and the spliced form of the X-box binding protein (XBP)-1 as well as a retinoic acid-responsive element

Regulated entity: ADAM10
Identifier: O14672
Protein name: Disintegrin and metalloproteinase domain-containing protein 10